Pathway figure: Emerging therapeutic strategies to prevent infection-related microvascular endothelial activation and dysfunction
Paper: Emerging therapeutic strategies to prevent infection-related microvascular endothelial activation and dysfunction. Ilyse Darwish, et al. Virulence. 2013 Aug 15;4(6):572-582. PMC5359747, F1
Candidate Homo sapiens genes, from OCR of the figure and alias matching: ARF6, MYD88, CDH5, SRC, ROBO4, RAC1, RHOA

Caption: Figure 1. (A) Endothelial cell barrier dysfunction. During severe infections, endothelial activation and dysfunction may lead to the loss of microvascular endothelial barrier integrity, resulting in edema, multiple organ failure and death. Phosphorylation of adherens junction protein p120 catenin precipitates VE-cadherin internalization/junction disassembly. Endothelial integrity may also be compromised by rearrangements/degradation of the actin cytoskeleton. Molecular pathways implicated in this response include MYD88-ARNO binding that results in enhanced ARF6 signaling and decreased VE-cadherin localization at the cell surface. Endothelial activation may also cause an increase in the Ang-1 antagonist, Ang-2. Ang-2 binds to its cognate receptor, Tie2, and impedes the vascular stabilizing effects of Ang-1 by promoting proinflammatory endothelial responses and upregulating cell surface adhesion molecules. Vascular permeabilizing VEGF binds to VEGFR2 resulting in increased dissociation of VE-cadherin from the adherens junction through a VEGFR2-Src-VE-cadherin signaling pathway. (B) Endothelial cell barrier enhancement. SecinH3, a GEF (e.g., ARNO) inhibitor, inhibits ARF6-induced VE-cadherin internalization. Ang-1/Tie2 agonists activate Tie2 resulting in increased vascular quiescence via strengthening of endothelial cell junctions, downregulation of surface adhesion molecules and transdominate blockade of VEGR2 signaling. Fibrinopeptide Bβ15–42 provides barrier protection via maintenance of membrane VE-cadherin and inhibition of actin degradation via RhoA signaling inhibition. Upon binding its receptor Robo4, Slit2N reduces p120 catenin phosphorylation and inhibits ARF6, thereby increasing VE-cadherin retention at the cell surface. ANP administration decreases microvascular permeability via inhibition of RhoA-induced actin degradation and NFκB/P38 MAPK inhibition. S1P agonist administration reinforces the endothelial barrier via Rac1 and αvβ3 integrin signaling, resulting in formation and stabilization of cortical actin. Administration of S1P agonist enhances cortical actin formation (via Rac1 and αvβ3 integrin signaling) and downregulates IFN-α, thereby decreasing cytokine/chemokine production and enhancing endothelial cell barrier stability.
